Igsf5 (MGI:MGI:1919308)
GO-CAM causal activity model. Organism: Mus musculus.

Annotated activities:
- Igsf5 has PDZ domain binding [PMID 12773569]
- Igsf5 acts causally upstream of or within cell-cell adhesion [PMID 12773569]
- Igsf5 has protein binding [PMID 12773569]
Other statements:
- Igsf5 (located in bicellular tight junction) [PMID 12773569]
- Igsf5 (located in cell surface) [PMID 12773569]